A KEGG organism pathway
Organism: Homo sapiens (human) (Eukaryotes > Animals > Mammals > Primates)

## Genes
* CHST4 (10164): carbohydrate sulfotransferase 4 [K04746; EC 2.8.2.-]
* B3GNT2 (10678): UDP-GlcNAc:betaGal beta-1,3-N-acetylglucosaminyltransferase 2 [K00741; EC 2.4.1.149]
* FUT8 (2530): fucosyltransferase 8 [K00717; EC 2.4.1.68]
* B4GALT1 (2683): beta-1,4-galactosyltransferase 1 [K07966; EC 2.4.1.22, 2.4.1.90, 2.4.1.38, 2.4.1.-]
* CHST6 (4166): carbohydrate sulfotransferase 6 [K09671; EC 2.8.2.-]
* ST3GAL1 (6482): ST3 beta-galactoside alpha-2,3-sialyltransferase 1 [K00780; EC 2.4.3.2, 2.4.3.4]
* ST3GAL2 (6483): ST3 beta-galactoside alpha-2,3-sialyltransferase 2 [K03368; EC 2.4.3.2, 2.4.3.4]
* ST3GAL3 (6487): ST3 beta-galactoside alpha-2,3-sialyltransferase 3 [K00781; EC 2.4.3.6]
* CHST1 (8534): carbohydrate sulfotransferase 1 [K01022; EC 2.8.2.21]
* B4GALT4 (8702): beta-1,4-galactosyltransferase 4 [K07969; EC 2.4.1.90, 2.4.1.275, 2.4.1.-]
* B4GALT3 (8703): beta-1,4-galactosyltransferase 3 [K07968; EC 2.4.1.90, 2.4.1.38, 2.4.1.-]
* B4GALT2 (8704): beta-1,4-galactosyltransferase 2 [K07967; EC 2.4.1.22, 2.4.1.90, 2.4.1.38, 2.4.1.-]
* B3GNT7 (93010): UDP-GlcNAc:betaGal beta-1,3-N-acetylglucosaminyltransferase 7 [K09664; EC 2.4.1.-]
* CHST2 (9435): carbohydrate sulfotransferase 2 [K04745; EC 2.8.2.-]

This pathway is Glycosaminoglycan biosynthesis - keratan sulfate - Homo sapiens (human).
KEGG pathway hsa00533
Class: Metabolism > Glycan biosynthesis and metabolism

Keratan sulfate (KS) is a glycosaminoglycan with the basic disaccharide unit of N-acetyllactosamine, Gal(b1-4)GlcNAc(b1-3), with sulfate esters at C-6 of GlcNAc and Gal residues. There are two types of KS distinguished by the protein linkage: type I for N-linked via the N-glycan core structure and type II for O-linked via the O-glycan core 2 structure.

## Related pathways
* N-Glycan biosynthesis; Mucin type O-glycan biosynthesis

## References
* Funderburgh JL. Keratan sulfate: structure, biosynthesis, and function. Glycobiology 10:951-958 (2000) doi:10.1093/glycob/10.10.951
* Seko A and Yamashita K. beta1,3-N-Acetylglucosaminyltransferase-7 (beta3Gn-T7) acts efficiently on keratan sulfate-related glycans. FEBS Lett 556:216-20 (2004) doi:10.1016/S0014-5793(03)01440-6
* Seko A et al. Beta 1,4-galactosyltransferase (beta 4GalT)-IV is specific for GlcNAc 6-O-sulfate. Beta 4GalT-IV acts on keratan sulfate-related glycans and a precursor glycan of 6-sulfosialyl-Lewis X. J Biol Chem 278:9150-8 (2003) doi:10.1074/jbc.M211480200
